A lipid-related gene of Caenorhabditis elegans (LIPID MAPS Proteome Database).

EC Number: 2.5.1.60
Catalytic Activity: Geranylgeranyl diphosphate + protein-cysteine = S-geranylgeranyl-protein + diphosphate.
Cofactor: Name=Zn(2+); Xref=ChEBI:CHEBI:29105; Evidence={ECO:0000250}; Note=Binds 1 zinc ion per subunit. {ECO:0000250};
Function: Catalyzes the transfer of a geranyl-geranyl moiety from geranyl-geranyl pyrophosphate to both cysteines in Rab proteins with an -XXCC, -XCXC and -CCXX C-terminal. {ECO:0000250}.
Similarity: Belongs to the protein prenyltransferase subunit beta family. {ECO:0000305}.
Similarity: Contains 5 PFTB repeats. {ECO:0000305}.
Subunit: Heterodimer of an alpha and a beta subunit. {ECO:0000250}.
GO function: Rab geranylgeranyltransferase activity (ISS); Rab GTPase binding (ISS); zinc ion binding (ISS)
GO process: protein geranylgeranylation (ISS)
GO component: Rab-protein geranylgeranyltransferase complex (ISS)
Domains: Geranylgeranyl transferase type-2 subunit beta; Prenyltransferase/squalene oxidase; Terpenoid cyclases/protein prenyltransferase alpha-alpha toroid

This is ggtb-1, Protein GGTB-1 (Caenorhabditis elegans).